4-CPA (cpd04363) in ModelSEED biochemistry

formula C8H6ClO3, charge -1, mass 185.0; SMILES O=C([O-])COc1ccc(Cl)cc1; InChIKey SODPIMGUZLOIPE-UHFFFAOYSA-M

Synonyms: 4-Chlorophenoxyacetate; 4-chlorophenoxyacetate

KEGG C07088; MetaCyc CPD-11597

Formed in:
- H+ + 2,4-D + 2 e- <=> Cl- + 4-CPA (rxn06927, EC 1.97.1.-)
Consumed in:
- O2 + 2 4-CPA => 2 Glyoxalate + 2 p-Chlorophenol (rxn03786, EC 1.14.11.-)
- O2 + 2-Oxoglutarate + 4-CPA => CO2 + Succinate + Glyoxalate + p-Chlorophenol (rxn39502)